TOX (thymocyte selection associated high mobility group box)
Homo sapiens, CollecTRI2

Regulator class: DNA-binding transcription factor
Content: signed links from curated resources and from text mining of abstracts (ExTRI2); counts in brackets are statements of an increase or a decrease

Activated targets (11):
- BCL6 (BCL6 transcription repressor): ExTRI2; PMID 35713502
- CD4 (CD4 molecule): ExTRI2; PMID 22021617
- CTLA4 (cytotoxic T-lymphocyte associated protein 4): ExTRI2; PMID 32111241
- CXCL8 (C-X-C motif chemokine ligand 8): ExTRI2; PMID 7729872
- ICAM1 (intercellular adhesion molecule 1): ExTRI2; PMID 15095923
- IFNG (interferon gamma): ExTRI2 (2 up, 0 down); PMID 37153735, 26182272
- IL10 (interleukin 10): ExTRI2; PMID 35378414
- LAMP1 (lysosome associated membrane protein 1): ExTRI2; PMID 37153735
- MST1 (macrophage stimulating 1): ExTRI2 (3 up, 0 down); PMID 37153735
- PDCD1 (programmed cell death 1): ExTRI2 (3 up, 1 down); PMID 32111241, 31207604, 34032638, 32700817, 35378414
- ZBTB7B (zinc finger and BTB domain containing 7B): ExTRI2 (2 up, 0 down); PMID 22021617

Repressed targets (12):
- CD244 (CD244 molecule): ExTRI2; PMID 31207604
- CDKN1B (cyclin dependent kinase inhibitor 1B): ExTRI2; PMID 25548321
- ENTPD1 (ectonucleoside triphosphate diphosphohydrolase 1): ExTRI2; PMID 31207604
- TCF7 (transcription factor 7): ExTRI2; PMID 33579927, 31207604
- CDKN1C (cyclin dependent kinase inhibitor 1C): ExTRI2; PMID 25548321
- MSX1 (msh homeobox 1): ExTRI2; PMID 24844359
- PTGS2 (prostaglandin-endoperoxide synthase 2): ExTRI2; PMID 35378414
- RUNX3 (RUNX family transcription factor 3): ExTRI2 (1 up, 2 down); PMID 31139323, 15078895
- AKT1 (AKT serine/threonine kinase 1): ExTRI2; PMID 37712442
- TIGIT (T cell immunoreceptor with Ig and ITIM domains): ExTRI2 (1 up, 1 down); PMID 32111241, 31207604
- HAVCR2 (hepatitis A virus cellular receptor 2): ExTRI2 (1 up, 1 down); PMID 32111241, 31207604, 32700817
- MTOR (mechanistic target of rapamycin kinase): ExTRI2; PMID 33897695

Targets with no sign in the literature, given a positive sign by the database's default rules (10):
- CD8A (CD8 subunit alpha): ExTRI2; PMID 15078895
- EOMES (eomesodermin): ExTRI2; PMID 25527292
- IL4 (interleukin 4): ExTRI2; PMID 34220814
- SOX2 (SRY-box transcription factor 2): ExTRI2; PMID 25527292
- FLG2 (filaggrin 2): ExTRI2; PMID 36122387
- HBG1 (hemoglobin subunit gamma 1): ExTRI2; PMID 29745274
- PROX1 (prospero homeobox 1): ExTRI2; PMID 25527292
- FLG (filaggrin): ExTRI2; PMID 36122387
- CXCL13 (C-X-C motif chemokine ligand 13): ExTRI2; PMID 32700817
- TBX21 (T-box transcription factor 21): ExTRI2; PMID 21126536
